Model Exported from COBRA Toolbox (BioModels MODEL2408040004): Glycerophospholipid metabolism
Organism: an unnamed organism
5 reactions and 4 genes.

1. PL5, EC 1.1.1.94
   Hydron + Dihydroxyacetone phosphate + NADH => NAD+ + sn-Glycerol 3-phosphate  (cytoplasm)
   Genes: COBRAProtein284 [MELS_0493]

2. PL6
   Dihydroxyacetone phosphate + FADH2 <=> sn-Glycerol 3-phosphate + Flavin adenine dinucleotide  (cytoplasm)
   Genes: COBRAProtein375 [MELS_0640]

3. PL6, EC 1.1.1.94
   Hydron + Dihydroxyacetone phosphate + NADPH => NADP+ + sn-Glycerol 3-phosphate  (cytoplasm)
   Genes: COBRAProtein284 [MELS_0493]

4. PL7, EC 2.7.7.41
   Cytidine 5'-triphosphate + Phosphatidate => Pyrophosphate + CDP_DAG  (cytoplasm)
   Genes: COBRAProtein285 [MELS_1800]

5. PL9, EC 4.1.1.65
   Phosphatidylserine => CO2 + Phosphatidylethanolamine  (cytoplasm)
   Genes: COBRAProtein287 [MELS_0021]